GPC1: pathway-derived functional interactions
Reactome functional interaction network. Organism: Homo sapiens.

GPC1 acts on [activation] BLK, CX3CR1, FGR, FYN, HCK, LCK, LYN, SMAD2, SRC, YES1.
GPC1 is acted on by [activation] HAVCR1, NRP1.
GPC1 is acted on by [catalysis] B3GALT6, B3GAT1, B3GAT2, B3GAT3, B4GALT7, EXT1, EXT2, FURIN, GLCE, HPSE, HS2ST1, HS3ST1, HS3ST2, HS3ST3A1, HS3ST3B1, HS3ST5, HS3ST6, HS6ST1, HS6ST2, LRP1, LRP2, LRP8, NDST1, NDST2, XYLT1, XYLT2.
GPC1 is functionally linked, without direction, to [catalysis, inhibition] TMPRSS2.
GPC1 is functionally linked, without direction, to [same complex, shared input] ACE2, APOA1, APOA2, APOA4, APOB, APOC2, APOC3, APOE, APP, CRIPTO, FGF2, FGF6, FGFR1, FLT1, HPSE2, LAMA1, NRG1, PLA2G2A, PRNP, PSG1, SERPINC1, SLIT2, TGFBR1, TGFBR2, VEGFA.